microRNA: hsa-miR-6499-3p
Species: Mus musculus
Database: miRTarBase
Content: experimentally tested microRNA to target interactions; genes are those of the organism named

Weak evidence from HITS-CLIP聽, PMID 24038734 (11):
- Ang (angiogenin, ribonuclease, RNase A family, 5)
- Cd99 (CD99 antigen)
- Entpd4 (ectonucleoside triphosphate diphosphohydrolase 4)
- Fbxo6 (F-box protein 6)
- Fut1 (fucosyltransferase 1)
- Gnl3l (guanine nucleotide binding protein nucleolar 3 like)
- Ing5 (inhibitor of growth family, member 5)
- Map1b (microtubule-associated protein 1B)
- Mapk8ip2 (mitogen-activated protein kinase 8 interacting protein 2)
- Osbpl10 (oxysterol binding protein-like 10)
- Srsf1 (serine and arginine-rich splicing factor 1)
